Enzyme: RTK1
Species: Saccharomyces cerevisiae
Database: iPTMnet
Note: the organism is that of the substrates

Substrates (phosphorylation sites) (2):
- GLY1 (threonine aldolase GLY1): S369 (PhosphoGRID); PMID 17330950, 18407956, 19684113, 19779198, 20702584, 21177495
- VHS3 (phosphopantothenoylcysteine decarboxylase complex subunit VHS3): S223 (PhosphoGRID); PMID 17330950, 18407956, 19779198, 21177495
